Reaction: beta-D-galactose (MNXM112) + 2,3-dinitrophenol (MNXM34454) = 2,3-Dinitrophenyl-beta-D-galactopyranoside (MNXM165599) + H2O (WATER)
Not balanced or not checked.
Compounds:
- beta-D-galactose (MNXM112; chebi:27667), C6H12O6, charge 0, SMILES OC[C@H]1O[C@@H](O)[C@H](O)[C@@H](O)[C@H]1O
- 2,3-dinitrophenol (MNXM34454; chebi:39354), C6H4N2O5, charge 0, SMILES O=[N+]([O-])C1=CC=CC(O)=C1[N+](=O)[O-]
- 2,3-Dinitrophenyl-beta-D-galactopyranoside (MNXM165599; sabiorkM:29027)
- H2O (WATER; mnx:WATER), H2O, charge 0, SMILES [H]O[H]

The same reaction in each source database:
- SABIO-RK: H2O + 2,3-Dinitrophenyl-beta-D-galactopyranoside = beta-D-Galactose + 2,3-Dinitrophenol

Names: beta-galactosidase
EC numbers: 3.2.1.23 (beta-galactosidase)
Source identifiers: SABIO-RK 13594
MetaNetX MNXR132160
